One subsystem of Ankrah2021 - Genome scale metabolic model of Drosophila gut microbe Acetobacter pomorum (BioModels MODEL2002040003), a genome-scale metabolic model of Acetobacter pomorum: 8 reactions and 7 genes.

- GTP + 3 H2O → 2,5-Diamino-6-(ribosylamino)-4-(3H)-pyrimidinone 5-phosphate + Formate + 2 H+ + Diphosphate in the cytoplasm. GTP cyclohydrolase II (EC 3.5.4.25), encoded by ApDm4_2286.
- 2,5-Diamino-6-(ribosylamino)-4-(3H)-pyrimidinone 5-phosphate + H2O + H+ → 5-Amino-6-(5-phosphoribosylamino)uracil + Ammonium in the cytoplasm. Diaminohydroxyphosphoribosylaminopyrimidine deaminase (EC 3.5.4.26), encoded by ApDm4_2288.
- 5-Amino-6-(5-phosphoribosylamino)uracil + H+ + NADPH → 5-Amino-6-(5-phosphoribitylamino)uracil + NADP+ in the cytoplasm. 5-amino-6-(5-phosphoribosylamino)uracil reductase (EC 1.1.1.193), encoded by ApDm4_2288.
- 5-Amino-6-(5-phosphoribitylamino)uracil + H2O → 4-(1-D-Ribitylamino)-5-aminouracil + Phosphate in the cytoplasm. Pyrimidine phosphatase (EC 3.1.3.-), encoded by ApDm4_2313 and ApDm4_1888.
- 4-(1-D-Ribitylamino)-5-aminouracil + 3,4-dihydroxy-2-butanone 4-phosphate → 6,7-Dimethyl-8-(1-D-ribityl)lumazine + 2 H2O + Phosphate in the cytoplasm. Riboflavin synthase (EC 2.5.1.78), encoded by ApDm4_2285.
- 2 6,7-Dimethyl-8-(1-D-ribityl)lumazine → 4-(1-D-Ribitylamino)-5-aminouracil + Riboflavin in the cytoplasm. Riboflavin synthase (EC 2.5.1.9), encoded by ApDm4_2287.
- ATP + Riboflavin → ADP + FMN + H+ in the cytoplasm. Riboflavin kinase (EC 2.7.1.26), encoded by ApDm4_2578.
- D-Ribulose 5-phosphate → 3,4-dihydroxy-2-butanone 4-phosphate + Formate + H+ in the cytoplasm. 3,4-Dihydroxy-2-butanone-4-phosphate synthase (EC 4.1.99.12), encoded by ApDm4_2286.

Subsystem: Vitamin B2 (riboflaavin) biosynthesis